OR2AG2 (Homo sapiens): relations recorded in Comparative Toxicogenomics Database
Pathway Commons computed the links between genes from records about chemicals. Many just mean that two genes share a chemical or a treatment in the cited papers.

OR2AG2 is affected by CGP 52608 [PMID 28238834]; benzo[a]pyrene [PMID 27901495].
OR2AG2 is in a complex with RORA.